Organism: Homo sapiens

Regulation collected from pathway and interaction resources:
Binding partners, no direction known: MAGEE1 [HINT, HuRI, IntAct; PMID 33961781, 28514442, 32296183]

Intercellular roles and location: intracellular

Target: EID2B
Identifier: Q96D98
Protein name: EP300-interacting inhibitor of differentiation 2B